POU2AF1
Organism: Homo sapiens
Identifier: Q16633
Protein name: POU domain class 2-associating factor 1

Regulation collected from pathway and interaction resources:
1. CREB1 (Cyclic AMP-responsive element-binding protein 1) induces transcription of POU2AF1 [GEREDB, TFactS; PMID 10843692, 18775326]
2. POU2F1 (POU domain, class 2, transcription factor 1) induces transcription of POU2AF1 [RegNetwork, TRED, TRRUST, DoRothEA confidence A; PMID 11847120]
3. XBP1 (X-box-binding protein 1) induces transcription of POU2AF1 [ExTRI, NTNU.Curated; PMID 17709512]
4. Transcription factors without a cited paper, each regulates transcription of POU2AF1: E2F1 [PAZAR, RegNetwork, TRED, DoRothEA confidence A]; POU2F2 [ARACNe-GTEx, ReMap, RegNetwork, TRED, DoRothEA confidence B]
5. Binding partners, no direction known: SIAH1 [HINT, HPRD, LMPID, Lit-BM-17, SPIKE; PMID 11483517, 11483518, 12626763, 16713569]; SIAH2 [HPRD, LMPID, SPIKE; PMID 11483518, 11483517, 12626763, 16713569]; SYK [HPRD, SPIKE; PMID 16713566, 17145710]

Intercellular roles and location: intracellular